Viper Venoms
Mus musculus, Comparative Toxicogenomics Database, MeSH D014757

Effects on cell and tissue processes:
- Viper Venoms results in decreased cell population proliferation, in Breast, Cell Line, Tumor (PMID 27613483)
- Viper Venoms results in increased positive regulation of cellular extravasation, in Skin, Leukocytes (PMID 28245079)
